# Epidermoid carcinoma
Organism: Homo sapiens
Source: UniProt tissue, tissue

Members (3):
- BAX, HNRNPDL, KAZN